Automatic matches of the figure's words to Homo sapiens gene names (unchecked): PFKL, FBXO3, GLA

Caption: DEGs mapped to the energy metabolism pathways in shoots. (a) Galactose metabolism pathway; (b) fructose and mannose metabolism pathway. Red, upregulated with the control; green, downregulated with the control. GOLS1, galactinol synthase 1; GLA, α-galactosidase; BFRUCT1, β-fructofuranosidase 1; PFK1, 6-phosphofructokinase 1; FBA, fructose-bisphosphate aldolase.
Paper: Growth, physiological and transcriptomic analysis of the perennial ryegrass Lolium perenne in response to saline stress. Hai-Shun Xu, et al. R Soc Open Sci. 2020 Jul;7(7):200637. PMC7428229, F6
Pathway figure: DEGs mapped to the energy metabolism pathways in shoots
